Pathway: protoheme biosynthesis
Organism: Bordetella parapertussis (strain 12822 / ATCC BAA-587 / NCTC 13253)

Class: Porphyrin-containing compound metabolism

Sub-pathway: protoheme from protoporphyrin-IX
Step 1 of 1: Ferrochelatase, gene hemH (BPP3489), UniProt Q7W515, EC 4.98.1.1
  heme b + 2 H(+) = protoporphyrin IX + Fe(2+) [RHEA:22584]
  Location: Cytoplasm
  Function: Catalyzes the ferrous insertion into protoporphyrin IX.
  Evidence for the pathway: by sequence model
